# (S)-1-pyrroline-5-carboxylate:NAD+ oxidoreductase
KEGG reaction R00707

## Equation
(S)-1-Pyrroline-5-carboxylate + NAD+ + 2 H2O <=> L-Glutamate + NADH + H+

## Compounds
* H2O (C00001, H2O)
* NAD+ (C00003, C21H28N7O14P2)
* NADH (C00004, C21H29N7O14P2)
* L-Glutamate (C00025, C5H9NO4)
* H+ (C00080, H)
* (S)-1-Pyrroline-5-carboxylate (C03912, C5H7NO2)

## Substrate-product pairs
* NAD+ / NADH (RC00001)
* L-Glutamate / (S)-1-Pyrroline-5-carboxylate (RC00216)

## Pathways
* Alanine, aspartate and glutamate metabolism (map00250)
* Arginine and proline metabolism (map00330)
* Metabolic pathways (map01100)

## Enzymes
* 1.5.1.13 Transferred to (EC 1.2.1.88)

## Orthologs
* 1-pyrroline-5-carboxylate dehydrogenase (K00294): human ALDH4A1; budding yeast PUT2; Arabidopsis ALDH12A1
* RHH-type transcriptional regulator, proline utilization regulon repressor / proline dehydrogenase / delta 1-pyrroline-5-carboxylate dehydrogenase (putA, K13821): E. coli putA

## Comment
* two-step reaction (see R03314+R00245)
* NADPH (see R00708)

## Cross-references
* RHEA: 16420
